Curated lipid reactions of one Homo sapiens enzyme (SwissLipids):

1. 1-acyl-sn-glycero-3-phosphate + Fatty acyl-CoA => CoA + 1,2-diacyl-sn-glycero-3-phosphate (RHEA:19710)
2. Fatty acyl-CoA + 1-acyl-sn-glycero-3-phosphoethanolamine => CoA + 1,2-diacyl-sn-glycero-3-phosphoethanolamine (RHEA:32996)
3. (9Z)-octadecenoyl-CoA + 1-hexadecanoyl-sn-glycero-3-phosphate => CoA + 1-hexadecanoyl-2-(9Z-octadecenoyl)-sn-glycero-3-phosphate (RHEA:33188)
4. (9Z)-hexadecenoyl-CoA + 1-hexadecanoyl-sn-glycero-3-phosphate => CoA + 1-hexadecanoyl-2-(9Z-hexadecenoyl)-sn-glycero-3-phosphate (RHEA:37224)
5. (9Z)-octadecenoyl-CoA + 1-hexadecanoyl-sn-glycero-3-phosphocholine => CoA + 1-hexadecanoyl-2-(9Z-octadecenoyl)-sn-glycero-3-phosphocholine (RHEA:35992)
6. (9Z,12Z)-octadecadienoyl-CoA + 1-hexadecanoyl-sn-glycero-3-phosphocholine => 1-hexadecanoyl-2-(9Z,12Z-octadecadienoyl)-sn-glycero-3-phosphocholine + CoA (RHEA:35996)
7. 1-(9Z-octadecenoyl)-sn-glycero-3-phospho-L-serine + hexadecanoyl-CoA => 1-(9Z-octadecenoyl)-2-hexadecanoyl-sn-glycero-3-phospho-L-serine + CoA (RHEA:37416)
8. (9Z)-hexadecenoyl-CoA + 1-hexadecanoyl-sn-glycero-3-phosphoethanolamine => 1-hexadecanoyl-2-(9Z-hexadecenoyl)-sn-glycero-3-phosphoethanolamine + CoA (RHEA:37420)
9. 1-hexadecanoyl-sn-glycero-3-phosphoethanolamine + (9Z)-octadecenoyl-CoA => 1-hexadecanoyl-2-(9Z-octadecenoyl)-sn-glycero-3-phosphoethanolamine + CoA (RHEA:36016)
10. 1-hexadecanoyl-sn-glycero-3-phosphocholine + (9Z)-hexadecenoyl-CoA => 1-hexadecanoyl-2-(9Z-hexadecenoyl)-sn-glycero-3-phosphocholine + CoA (RHEA:37208)

Together, these records describe MBOAT2 (Membrane-bound glycerophospholipid O-acyltransferase 2, Q6ZWT7), Homo sapiens.